poly(3-hydroxybutyrate) depolymerase
EC 3.1.1.75
Class: Hydrolases > Acting on ester bonds > Carboxylic-ester hydrolases
Systematic name: poly[(R)-3-hydroxybutanoate] hydrolase
Also called: PHB depolymerase; poly(3HB) depolymerase; poly[(R)-hydroxyalkanoic acid] depolymerase; poly(HA) depolymerase; poly(HASCL) depolymerase; poly[(R)-3-hydroxybutyrate] hydrolase

[Reaction]
- [(R)-3-hydroxybutanoate]n + H2O = [(R)-3-hydroxybutanoate]n-x + [(R)-3-hydroxybutanoate]x
- x = 1--5

[Reactions in KEGG]
- Poly-beta-hydroxybutyrate + H2O <=> Poly[(R)-3-hydroxybutanoate]x + (R)-3-((R)-3-Hydroxybutanoyloxy)butanoate (R05118)
- Poly[(R)-3-hydroxybutanoate]n-x + H2O <=> Poly[(R)-3-hydroxybutanoate]n-x + Poly[(R)-3-hydroxybutanoate]x (R05797)

[Substrates]
- [(R)-3-hydroxybutanoate]n; H2O

[Products]
- [(R)-3-hydroxybutanoate]n-x; [(R)-3-hydroxybutanoate]x; x = 1--5

[Pathways]
- Butanoate metabolism (map00650)
- Metabolic pathways (map01100)

[Comment]
- Reaction also occurs with esters of other short-chain-length (C1-C5) hydroxyalkanoic acids (HA). There are two types of polymers: native (intracellular) granules are amorphous and have an intact surface layer; denatured (extracellular) granules either have no surface layer or a damaged surface layer and are partially crystalline.

[Orthologs]
- poly(3-hydroxybutyrate) depolymerase (phaZ, K05973)

[History]
- EC 3.1.1.75 created 2001

[References]
- Jendrossek D. Microbial degradation of polyesters. Adv Biochem Eng Biotechnol 71:293-325 (2001) PMID:11217416
- Garcia B et al. Novel biodegradable aromatic plastics from a bacterial source. Genetic and biochemical studies on a route of the phenylacetyl-coa catabolon. J Biol Chem 274:29228-41 (1999) PMID:10506180
